Automatic matches of the figure's words to Homo sapiens gene names (unchecked): NDUFA5, NDUFA8, NDUFA7, NDUFB6, ORM1, MAPK12, COA7, CYCS, LHPP, NDUFV2, SELENBP1, LIF, LAMB2, LAMB1, IDH3G, LAMA5, MDH2, IDH3A, DAG1, LAMA2, SPP1, SUCLG1, AKT1, AKT2, HP

Caption: Correlation network diagram between renal‐secreted proteins and proteins on the most significantly altered KEGG pathways in skeletal muscle. (A) The correlation networks of five renal‐secreted proteins and proteins with significant differences in the oxidative phosphorylation signalling pathway, thermogenesis pathway, ECM‐receptor interaction pathway, sulphur metabolism, citrate cycle (TCA cycle) and platelet activation pathway in skeletal muscle, respectively. (B) A summary of all pathways in Figure 4A. abs: absolute value; rho: correlation coefficient. The thickness of the line indicates the absolute value of the correlation coefficient. Relationships were classified as positive and negative
Paper: Multiomics Analysis Reveals Therapeutic Targets for Chronic Kidney Disease With Sarcopenia. Meiqiu Wang, et al. J Cachexia Sarcopenia Muscle. 2025 Feb;16(1). PMC11799769, F4
Pathway figure: Correlation network diagram between renal‐secreted proteins and proteins on the most significantly altered KEGG pathways in skeletal muscle
